A drug

Properties
* Formula: C294H342F13N107O188P28(C2H4O)n. 28Na
* Type: RNA aptamer

Efficacy
* Aging-related macular degeneration therapeutic agent, Angiogenesis inhibitor, Anti-VEGF aptamer

Targets
* VEGFA

Pathways of the targets
* VEGF signaling pathway (hsa04370)
* Pathways in cancer (hsa05200)

Name of this drug: Pegaptanib sodium (JAN/USAN)
KEGG drug D05386
Also called: Macugen (TN)

Classification
* Anatomical Therapeutic Chemical (ATC) classification > S SENSORY ORGANS > S01 OPHTHALMOLOGICALS > S01L OCULAR VASCULAR DISORDER AGENTS > S01LA Antineovascularisation agents > S01LA03 Pegaptanib
* Target-based classification of drugs > Signaling molecules and receptors > Cytokines > Growth factors (RTK-binding) > VEGFA
* New drug approvals in the USA [br08319.html] > New molecular entities and new therapeutic biological products
* New drug approvals in Europe [br08329.html] > European public assessment reports (EPAR) authorised medicine
* New drug approvals in Japan [br08318.html] > Drugs with new active ingredients
* New drug approvals in the USA, Europe and Japan [br08328.html] > Approval dates by FDA, EMA and PMDA

Comment
* Pegaptanib inhibits VEGF165 selectively.
* Treatment of age-related macular degeneration disease
* ATC code: S01LA03

Cross-references
* CAS: 222716-86-1
* PubChem: 47207062
* NIKKAJI: J2.229.653A
